Pentose phosphate pathway in Neisseria meningitidis serogroup C / serotype 2a (strain ATCC 700532 / DSM 15464 / FAM18)

Class: Carbohydrate degradation

Sub-pathway: D-ribose 5-phosphate from D-ribulose 5-phosphate (non-oxidative stage)
Step 1 of 1: Ribose-5-phosphate isomerase A, gene rpiA (NMC1440), UniProt A1KUU8, EC 5.3.1.6
  aldehydo-D-ribose 5-phosphate = D-ribulose 5-phosphate [RHEA:14657]
  Evidence for the pathway: by sequence model

Sub-pathway: D-glyceraldehyde 3-phosphate and beta-D-fructose 6-phosphate from D-ribose 5-phosphate and D-xylulose 5-phosphate (non-oxidative stage)
Step 2 of 3: Transaldolase, gene tal (NMC1818), UniProt A1KVT3, EC 2.2.1.2
  D-sedoheptulose 7-phosphate + D-glyceraldehyde 3-phosphate = D-erythrose 4-phosphate + beta-D-fructose 6-phosphate [RHEA:17053]
  Location: Cytoplasm
  Evidence for the pathway: by sequence model
